Pathway figure: Arachidonic acid metabolism pathway where the differential genes and metabolites of colorectal cancer were annotated
Paper: Subpathway-GM: identification of metabolic subpathways via joint power of interesting genes and metabolites and their topologies within pathways. Chunquan Li, et al. Nucleic Acids Res. 2013 May;41(9):e101-e101. PMC3643575, Figure 4
Candidate Homo sapiens genes, from OCR of the figure and alias matching: LIF, LOX, PGC, ACD, PGF, DIO1

Caption: Arachidonic acid metabolism pathway where the differential genes and metabolites of colorectal cancer were annotated. Nodes near asterisk symbol belong to the key subpathway (path:00590_1) region identified by Subpathway-GM. The region contained the certain parts of three subsystems: COX, LOX and CYP450. Most of the differential genes involved in LOX5 belonged to the LOX subsystem.
